Type: peptide

Targets:
- AMY3 receptor [CALCR|RAMP3] (agonist; human; PMID 31992608)
- CT receptor [CALCR] (agonist; human; PMID 31992608)

Ligand: KBP-066